(2E,11Z)-octadecadienoyl-CoA + NADPH + H(+) = (11Z)-octadecenoyl-CoA + NADP(+)
Rhea reaction RHEA:39691

Left side:
- (2E,11Z)-octadecadienoyl-CoA [(2E,11Z)-octadecadienoyl-CoA(4−)]: CHEBI:76558; formula C39H62N7O17P3S, charge -4; SMILES CCCCCC/C=C\CCCCCCC/C=C/C(=O)SCCNC(=O)CCNC(=O)[C@H](O)C(C)(C)COP(=O)([O-])OP(=O)([O-])OC[C@H]1O[C@@H](n2cnc3c(N)ncnc32)[C@H](O)[C@@H]1OP(=O)([O-])[O-]
- NADPH [NADPH(4−)]: CHEBI:57783; formula C21H26N7O17P3, charge -4; SMILES NC(=O)C1=CN([C@@H]2O[C@H](COP(=O)([O-])OP(=O)([O-])OC[C@H]3O[C@@H](n4cnc5c(N)ncnc54)[C@H](OP(=O)([O-])[O-])[C@@H]3O)[C@@H](O)[C@H]2O)C=CC1
- H(+) [hydron]: CHEBI:15378; formula H, charge 1; SMILES [H+]
Right side:
- (11Z)-octadecenoyl-CoA [(11Z)-octadecenoyl-CoA(4−)]: CHEBI:75121; formula C39H64N7O17P3S, charge -4; SMILES CCCCCC/C=C\CCCCCCCCCC(=O)SCCNC(=O)CCNC(=O)[C@H](O)C(C)(C)COP(=O)([O-])OP(=O)([O-])OC[C@H]1O[C@@H](n2cnc3c(N)ncnc32)[C@H](O)[C@@H]1OP(=O)([O-])[O-]
- NADP(+) [NADP(3−)]: CHEBI:58349; formula C21H25N7O17P3, charge -3; SMILES NC(=O)c1ccc[n+]([C@@H]2O[C@H](COP(=O)([O-])OP(=O)([O-])OC[C@H]3O[C@@H](n4cnc5c(N)ncnc54)[C@H](OP(=O)([O-])[O-])[C@@H]3O)[C@@H](O)[C@H]2O)c1
Reaction SMILES (left to right): CCCCCC/C=C\CCCCCCC/C=C/C(=O)SCCNC(=O)CCNC(=O)[C@H](O)C(C)(C)COP(=O)([O-])OP(=O)([O-])OC[C@H]1O[C@@H](N2C=NC3=C2N=CN=C3N)[C@H](O)[C@@H]1OP(=O)([O-])[O-].NC(=O)C1=CN([C@@H]2O[C@H](COP(=O)([O-])OP(=O)([O-])OC[C@H]3O[C@@H](N4C=NC5=C4N=CN=C5N)[C@H](OP(=O)([O-])[O-])[C@@H]3O)[C@@H](O)[C@H]2O)C=CC1.[H+]>>CCCCCC/C=C\CCCCCCCCCC(=O)SCCNC(=O)CCNC(=O)[C@H](O)C(C)(C)COP(=O)([O-])OP(=O)([O-])OC[C@H]1O[C@@H](N2C=NC3=C2N=CN=C3N)[C@H](O)[C@@H]1OP(=O)([O-])[O-].NC(=O)C1=CC=C[N+]([C@@H]2O[C@H](COP(=O)([O-])OP(=O)([O-])OC[C@H]3O[C@@H](N4C=NC5=C4N=CN=C5N)[C@H](OP(=O)([O-])[O-])[C@@H]3O)[C@@H](O)[C@H]2O)=C1
Status: approved, chemically balanced.

Literature: PMID:22633490
